Sucrosofate potassium (USAN)
KEGG drug D05936
Also called: Sucrosofate potassium heptahydrate

Properties
Formula: C12H14O35S8. 8K. 7H2O
Exact mass: 1411.4917
Mol weight: 1413.65

Efficacy
Anti-ulcerative

Cross-references
CAS: 76578-81-9
PubChem: 47207594
LigandBox: D05936
